Curated chemical-gene interactions, Comparative Toxicogenomics Database
Organism: Homo sapiens

The compound results in increased activity of protein:
- HSF1 (PMID 34170685)

Compound: NC 1153 (MeSH C503557)
